Phosphoglycerolipid metabolism in Phaeodactylum tricornutum CCAP 1055/1 (part 1 of 5)
Subsystem of iLB1027_lipid, a genome-scale metabolic model of Phaeodactylum tricornutum CCAP 1055/1. It holds 628 reactions and 32 genes.

reaction | equation | compartment | EC | gene rule | PMID
SERDC_m: Serine decarboxylase | H+ + L-Serine => CO2 + Ethanolamine | mitochondria | 4.1.1 | PHATRDRAFT_2217 | -
GLYK: Glycerol kinase | ATP + Glycerol => ADP + Glycerol 3-phosphate + H+ | cytosol | 2.7.1.30 | PHATRDRAFT_50770 | -
G3PD1ir: Glycerol 3 phosphate dehydrogenase  NAD | Dihydroxyacetone phosphate + H+ + NADH <=> Glycerol 3-phosphate + NAD+ | cytosol | 1.1.1.8, 1.1.1.94 | PHATRDRAFT_36821 | -
G3PAT140_c: Glycerol-3-phosphate: acyl-coa acyltransferase C14:0 | Glycerol 3-phosphate + Tetradecanoyl-CoA (n-C14:0CoA) => 1-tetradecanoyl-sn-glycerol 3-phosphate + CoA | cytosol | 2.3.1.15 | GPT1 | -
AGPATCOA_MYRS_MYRS_c: 1-Tetradecanoyl-sn-glycerol-3-phosphate O-acyltransferase (C14:0) (CoA Substrate) | 1-tetradecanoyl-sn-glycerol 3-phosphate + Tetradecanoyl-CoA (n-C14:0CoA) => CoA + 1,2-ditetradecanoyl-sn-glycerol 3-phosphate | cytosol | - | PHATRDRAFT_42446 or PHATRDRAFT_54974 | -
PAPA140: Phosphatidate phosphatase (n-C14:0) | H2O + 1,2-ditetradecanoyl-sn-glycerol 3-phosphate => 1,2-Diacyl-sn-glycerol (ditetradecanoyl, n-C14:0) + Phosphate | cytosol | - | PHATRDRAFT_43773 or PHATRDRAFT_39949 or PHATRDRAFT_40261 | -
CHOPT_MYRS_MYRS_c: CDP-choline: diacylglycerol choline phosphotransferase (14:0/14:0) | 1,2-Diacyl-sn-glycerol (ditetradecanoyl, n-C14:0) + CDPcholine => CMP + H+ + Phosphatidylcholine(14:0/14:0) | cytosol | - | PHATRDRAFT_37086 or PHATRDRAFT_33864 | -
DAGK140: Diacylglycerol kinase (n-C14:0) | 1,2-Diacyl-sn-glycerol (ditetradecanoyl, n-C14:0) + ATP => ADP + H+ + 1,2-ditetradecanoyl-sn-glycerol 3-phosphate | cytosol | - | PHATRDRAFT_14202 | -
ETHAPT_MYRS_MYRS_c: CDP-ethanolamine: diacylglycerol ethanolamine phosphotransferase (14:0/14:0) | 1,2-Diacyl-sn-glycerol (ditetradecanoyl, n-C14:0) + CDPethanolamine => CMP + H+ + Phosphatidylethanolamine (ditetradecanoyl, n-C14:0) | cytosol | - | PHATRDRAFT_37086 or PHATRDRAFT_33864 | -
AGPATCOA_MYRS_PALM_c: 1-Tetradecanoyl-sn-glycerol-3-phosphate O-acyltransferase (C16:0) (CoA Substrate) | 1-tetradecanoyl-sn-glycerol 3-phosphate + Palmitoyl-CoA (n-C16:0CoA) => CoA + 1-tetradecanoyl-2-hexadecanoyl-sn-glycerol-3-phosphate | cytosol | - | PHATRDRAFT_42446 or PHATRDRAFT_54974 | -
PAPA_MYRS_PALM_c: Phosphatidate phosphatase (14:0/16:0) | H2O + 1-tetradecanoyl-2-hexadecanoyl-sn-glycerol-3-phosphate => 1,2-Diacyl-sn-glycerol(14:0/16:0) + Phosphate | cytosol | - | PHATRDRAFT_43773 or PHATRDRAFT_39949 or PHATRDRAFT_40261 | -
CHOPT_MYRS_PALM_c: CDP-choline: diacylglycerol choline phosphotransferase (14:0/16:0) | 1,2-Diacyl-sn-glycerol(14:0/16:0) + CDPcholine => CMP + H+ + Phosphatidylcholine(14:0/16:0) | cytosol | - | PHATRDRAFT_37086 or PHATRDRAFT_33864 | -
DAGK_MYRS_PALM_c: Diacylglycerol kinase(14:0/16:0) | 1,2-Diacyl-sn-glycerol(14:0/16:0) + ATP => ADP + H+ + 1-tetradecanoyl-2-hexadecanoyl-sn-glycerol-3-phosphate | cytosol | - | PHATRDRAFT_14202 | -
ETHAPT_MYRS_PALM_c: CDP-ethanolamine: diacylglycerol ethanolamine phosphotransferase (14:0/16:0) | 1,2-Diacyl-sn-glycerol(14:0/16:0) + CDPethanolamine => CMP + H+ + Phosphatidylethanolamine(14:0/16:0) | cytosol | - | PHATRDRAFT_37086 or PHATRDRAFT_33864 | -
AGPATCOA_MYRS_HDE_c: 1-Tetradecanoyl-sn-glycerol-3-phosphate O-acyltransferase (C16:1(9Z)) (CoA Substrate) | 1-tetradecanoyl-sn-glycerol 3-phosphate + Hexadecenoyl-CoA (n-C16:1CoA) => CoA + 1-tetradecanoyl-2-9-hexadecenoyl-sn-glycerol-3-phosphate | cytosol | - | PHATRDRAFT_42446 or PHATRDRAFT_54974 | -
PAPA_MYRS_HDE_c: Phosphatidate phosphatase (14:0/16:1(9Z)) | H2O + 1-tetradecanoyl-2-9-hexadecenoyl-sn-glycerol-3-phosphate => 1,2-Diacyl-sn-glycerol(14:0/16:1(9Z)) + Phosphate | cytosol | - | PHATRDRAFT_43773 or PHATRDRAFT_39949 or PHATRDRAFT_40261 | -
CHOPT_MYRS_HDE_c: CDP-choline: diacylglycerol choline phosphotransferase (14:0/16:1(9Z)) | 1,2-Diacyl-sn-glycerol(14:0/16:1(9Z)) + CDPcholine => CMP + H+ + Phosphatidylcholine(14:0/16:1(9Z)) | cytosol | - | PHATRDRAFT_37086 or PHATRDRAFT_33864 | -
DAGK_MYRS_HDE_c: Diacylglycerol kinase(14:0/16:1(9Z)) | 1,2-Diacyl-sn-glycerol(14:0/16:1(9Z)) + ATP => ADP + H+ + 1-tetradecanoyl-2-9-hexadecenoyl-sn-glycerol-3-phosphate | cytosol | - | PHATRDRAFT_14202 | -
ETHAPT_MYRS_HDE_c: CDP-ethanolamine: diacylglycerol ethanolamine phosphotransferase (14:0/16:1(9Z)) | 1,2-Diacyl-sn-glycerol(14:0/16:1(9Z)) + CDPethanolamine => CMP + H+ + Phosphatidylethanolamine(14:0/16:1(9Z)) | cytosol | - | PHATRDRAFT_37086 or PHATRDRAFT_33864 | -
AGPATCOA_MYRS_STC_c: 1-Tetradecanoyl-sn-glycerol-3-phosphate O-acyltransferase (C18:0) (CoA Substrate) | 1-tetradecanoyl-sn-glycerol 3-phosphate + Octadecanoyl-coa => CoA + 1-tetradecanoyl-2-octadecanoyl-sn-glycerol-3-phosphate | cytosol | - | PHATRDRAFT_42446 or PHATRDRAFT_54974 | -
PAPA_MYRS_STC_c: Phosphatidate phosphatase (14:0/18:0) | H2O + 1-tetradecanoyl-2-octadecanoyl-sn-glycerol-3-phosphate => 1,2-Diacyl-sn-glycerol(14:0/18:0) + Phosphate | cytosol | - | PHATRDRAFT_43773 or PHATRDRAFT_39949 or PHATRDRAFT_40261 | -
CHOPT_MYRS_STC_c: CDP-choline: diacylglycerol choline phosphotransferase (14:0/18:0) | 1,2-Diacyl-sn-glycerol(14:0/18:0) + CDPcholine => CMP + H+ + Phosphatidylcholine(14:0/18:0) | cytosol | - | PHATRDRAFT_37086 or PHATRDRAFT_33864 | -
DAGK_MYRS_STC_c: Diacylglycerol kinase(14:0/18:0) | 1,2-Diacyl-sn-glycerol(14:0/18:0) + ATP => ADP + H+ + 1-tetradecanoyl-2-octadecanoyl-sn-glycerol-3-phosphate | cytosol | - | PHATRDRAFT_14202 | -
ETHAPT_MYRS_STC_c: CDP-ethanolamine: diacylglycerol ethanolamine phosphotransferase (14:0/18:0) | 1,2-Diacyl-sn-glycerol(14:0/18:0) + CDPethanolamine => CMP + H+ + Phosphatidylethanolamine(14:0/18:0) | cytosol | - | PHATRDRAFT_37086 or PHATRDRAFT_33864 | -
AGPATCOA_MYRS_OLE_c: 1-Tetradecanoyl-sn-glycerol-3-phosphate O-acyltransferase (C18:1(9Z)) (CoA Substrate) | 1-tetradecanoyl-sn-glycerol 3-phosphate + Octadecenoyl-CoA (n-C18:1CoA) => CoA + 1-tetradecanoyl-2-9-octadecenoyl-sn-glycerol-3-phosphate | cytosol | - | PHATRDRAFT_42446 or PHATRDRAFT_54974 | -
PAPA_MYRS_OLE_c: Phosphatidate phosphatase (14:0/18:1(9Z)) | H2O + 1-tetradecanoyl-2-9-octadecenoyl-sn-glycerol-3-phosphate => 1,2-Diacyl-sn-glycerol(14:0/18:1(9Z)) + Phosphate | cytosol | - | PHATRDRAFT_43773 or PHATRDRAFT_39949 or PHATRDRAFT_40261 | -
CHOPT_MYRS_OLE_c: CDP-choline: diacylglycerol choline phosphotransferase (14:0/18:1(9Z)) | 1,2-Diacyl-sn-glycerol(14:0/18:1(9Z)) + CDPcholine => CMP + H+ + Phosphatidylcholine(14:0/18:1(9Z)) | cytosol | - | PHATRDRAFT_37086 or PHATRDRAFT_33864 | -
DAGK_MYRS_OLE_c: Diacylglycerol kinase(14:0/18:1(9Z)) | 1,2-Diacyl-sn-glycerol(14:0/18:1(9Z)) + ATP => ADP + H+ + 1-tetradecanoyl-2-9-octadecenoyl-sn-glycerol-3-phosphate | cytosol | - | PHATRDRAFT_14202 | -
ETHAPT_MYRS_OLE_c: CDP-ethanolamine: diacylglycerol ethanolamine phosphotransferase (14:0/18:1(9Z)) | 1,2-Diacyl-sn-glycerol(14:0/18:1(9Z)) + CDPethanolamine => CMP + H+ + Phosphatidylethanolamine(14:0/18:1(9Z)) | cytosol | - | PHATRDRAFT_37086 or PHATRDRAFT_33864 | -
AGPATCOA_MYRS_EPA_c: 1-Tetradecanoyl-sn-glycerol-3-phosphate O-acyltransferase (C20:5(5Z,8Z,11Z,14Z,17Z)) (CoA Substrate) | 1-tetradecanoyl-sn-glycerol 3-phosphate + Timnodonyl coenzyme A => CoA + 1-tetradecanoyl-2-5,8,11,14,17-eicosapentaenoyl-sn-glycerol-3-phosphate | cytosol | - | PHATRDRAFT_42446 or PHATRDRAFT_54974 | -
PAPA_MYRS_EPA_c: Phosphatidate phosphatase (14:0/20:5(5Z,8Z,11Z,14Z,17Z)) | H2O + 1-tetradecanoyl-2-5,8,11,14,17-eicosapentaenoyl-sn-glycerol-3-phosphate => 1,2-Diacyl-sn-glycerol(14:0/20:5(5Z,8Z,11Z,14Z,17Z)) + Phosphate | cytosol | - | PHATRDRAFT_43773 or PHATRDRAFT_39949 or PHATRDRAFT_40261 | -
CHOPT_MYRS_EPA_c: CDP-choline: diacylglycerol choline phosphotransferase (14:0/20:5(5Z,8Z,11Z,14Z,17Z)) | 1,2-Diacyl-sn-glycerol(14:0/20:5(5Z,8Z,11Z,14Z,17Z)) + CDPcholine => CMP + H+ + Phosphatidylcholine(14:0/20:5(5Z,8Z,11Z,14Z,17Z)) | cytosol | - | PHATRDRAFT_37086 or PHATRDRAFT_33864 | -
DAGK_MYRS_EPA_c: Diacylglycerol kinase(14:0/20:5(5Z,8Z,11Z,14Z,17Z)) | 1,2-Diacyl-sn-glycerol(14:0/20:5(5Z,8Z,11Z,14Z,17Z)) + ATP => ADP + H+ + 1-tetradecanoyl-2-5,8,11,14,17-eicosapentaenoyl-sn-glycerol-3-phosphate | cytosol | - | PHATRDRAFT_14202 | -
ETHAPT_MYRS_EPA_c: CDP-ethanolamine: diacylglycerol ethanolamine phosphotransferase (14:0/20:5(5Z,8Z,11Z,14Z,17Z)) | 1,2-Diacyl-sn-glycerol(14:0/20:5(5Z,8Z,11Z,14Z,17Z)) + CDPethanolamine => CMP + H+ + Phosphatidylethanolamine(14:0/20:5(5Z,8Z,11Z,14Z,17Z)) | cytosol | - | PHATRDRAFT_37086 or PHATRDRAFT_33864 | -
AGPATCOA_MYRS_DHA_c: 1-Tetradecanoyl-sn-glycerol-3-phosphate O-acyltransferase (C22:6(4Z,7Z,10Z,13Z,16Z,19Z)) (CoA Substrate) | 1-tetradecanoyl-sn-glycerol 3-phosphate + Cervonyl coenzyme A => CoA + 1-tetradecanoyl-2-4,7,10,13,16,19-docosahexaenoyl-sn-glycerol-3-phosphate | cytosol | - | PHATRDRAFT_42446 or PHATRDRAFT_54974 | -
PAPA_MYRS_DHA_c: Phosphatidate phosphatase (14:0/22:6(4Z,7Z,10Z,13Z,16Z,19Z)) | H2O + 1-tetradecanoyl-2-4,7,10,13,16,19-docosahexaenoyl-sn-glycerol-3-phosphate => 1,2-Diacyl-sn-glycerol(14:0/22:6(4Z,7Z,10Z,13Z,16Z,19Z)) + Phosphate | cytosol | - | PHATRDRAFT_43773 or PHATRDRAFT_39949 or PHATRDRAFT_40261 | -
CHOPT_MYRS_DHA_c: CDP-choline: diacylglycerol choline phosphotransferase (14:0/22:6(4Z,7Z,10Z,13Z,16Z,19Z)) | 1,2-Diacyl-sn-glycerol(14:0/22:6(4Z,7Z,10Z,13Z,16Z,19Z)) + CDPcholine => CMP + H+ + Phosphatidylcholine(14:0/22:6(4Z,7Z,10Z,13Z,16Z,19Z)) | cytosol | - | PHATRDRAFT_37086 or PHATRDRAFT_33864 | -
DAGK_MYRS_DHA_c: Diacylglycerol kinase(14:0/22:6(4Z,7Z,10Z,13Z,16Z,19Z)) | 1,2-Diacyl-sn-glycerol(14:0/22:6(4Z,7Z,10Z,13Z,16Z,19Z)) + ATP => ADP + H+ + 1-tetradecanoyl-2-4,7,10,13,16,19-docosahexaenoyl-sn-glycerol-3-phosphate | cytosol | - | PHATRDRAFT_14202 | -
ETHAPT_MYRS_DHA_c: CDP-ethanolamine: diacylglycerol ethanolamine phosphotransferase (14:0/22:6(4Z,7Z,10Z,13Z,16Z,19Z)) | 1,2-Diacyl-sn-glycerol(14:0/22:6(4Z,7Z,10Z,13Z,16Z,19Z)) + CDPethanolamine => CMP + H+ + Phosphatidylethanolamine(14:0/22:6(4Z,7Z,10Z,13Z,16Z,19Z)) | cytosol | - | PHATRDRAFT_37086 or PHATRDRAFT_33864 | -
G3PAT160_1: Glycerol-3-phosphate: acyl-coa acyltransferase (16:0) | Glycerol 3-phosphate + Palmitoyl-CoA (n-C16:0CoA) => 1-hexadecanoyl-sn-glycerol 3-phosphate + CoA | cytosol | 2.3.1.15 | GPT1 | -
AGPATCOA_PALM_MYRS_c: 1-Hexadecanoyl-sn-glycerol-3-phosphate O-acyltransferase (C14:0) (CoA Substrate) | 1-hexadecanoyl-sn-glycerol 3-phosphate + Tetradecanoyl-CoA (n-C14:0CoA) => CoA + 1-hexadecanoyl-2-tetradecanoyl-sn-glycerol-3-phosphate | cytosol | - | PHATRDRAFT_42446 or PHATRDRAFT_54974 | -
PAPA_PALM_MYRS_c: Phosphatidate phosphatase (16:0/14:0) | H2O + 1-hexadecanoyl-2-tetradecanoyl-sn-glycerol-3-phosphate => 1,2-Diacyl-sn-glycerol(16:0/14:0) + Phosphate | cytosol | - | PHATRDRAFT_43773 or PHATRDRAFT_39949 or PHATRDRAFT_40261 | -
CHOPT_PALM_MYRS_c: CDP-choline: diacylglycerol choline phosphotransferase (16:0/14:0) | 1,2-Diacyl-sn-glycerol(16:0/14:0) + CDPcholine => CMP + H+ + Phosphatidylcholine(16:0/14:0) | cytosol | - | PHATRDRAFT_37086 or PHATRDRAFT_33864 | -
DAGK_PALM_MYRS_c: Diacylglycerol kinase(16:0/14:0) | 1,2-Diacyl-sn-glycerol(16:0/14:0) + ATP => ADP + H+ + 1-hexadecanoyl-2-tetradecanoyl-sn-glycerol-3-phosphate | cytosol | - | PHATRDRAFT_14202 | -
ETHAPT_PALM_MYRS_c: CDP-ethanolamine: diacylglycerol ethanolamine phosphotransferase (16:0/14:0) | 1,2-Diacyl-sn-glycerol(16:0/14:0) + CDPethanolamine => CMP + H+ + Phosphatidylethanolamine(16:0/14:0) | cytosol | - | PHATRDRAFT_37086 or PHATRDRAFT_33864 | -
AGPATCOA_PALM_PALM_c: 1-Hexadecanoyl-sn-glycerol-3-phosphate O-acyltransferase (C16:0) (CoA Substrate) | 1-hexadecanoyl-sn-glycerol 3-phosphate + Palmitoyl-CoA (n-C16:0CoA) => CoA + 1,2-dihexadecanoyl-sn-glycerol 3-phosphate | cytosol | - | PHATRDRAFT_42446 or PHATRDRAFT_54974 | -
PAPA160: Phosphatidate phosphatase (n-C16:0) | H2O + 1,2-dihexadecanoyl-sn-glycerol 3-phosphate => 1,2-Diacyl-sn-glycerol (dihexadecanoyl, n-C16:0) + Phosphate | cytosol | 3.1.3.4 | PHATRDRAFT_43773 or PHATRDRAFT_39949 or PHATRDRAFT_40261 | -
CHOPT_PALM_PALM_c: CDP-choline: diacylglycerol choline phosphotransferase (16:0/16:0) | 1,2-Diacyl-sn-glycerol (dihexadecanoyl, n-C16:0) + CDPcholine => CMP + H+ + Phosphatidylcholine(16:0/16:0) | cytosol | - | PHATRDRAFT_37086 or PHATRDRAFT_33864 | -
DAGK160: Diacylglycerol kinase (n-C16:0) | 1,2-Diacyl-sn-glycerol (dihexadecanoyl, n-C16:0) + ATP => ADP + H+ + 1,2-dihexadecanoyl-sn-glycerol 3-phosphate | cytosol | 2.7.1.107 | PHATRDRAFT_14202 | -
CDPDAGS_PALM_PALM_c: CDP-diacylglycerol synthase(16:0/16:0) | CTP + H+ + 1,2-dihexadecanoyl-sn-glycerol 3-phosphate => CDP-1,2-diacyl-sn-glycerol(16:0/16:0) + Diphosphate | cytosol | - | PHATRDRAFT_draft559 or PHATRDRAFT_47250 | -
CDIPT_PALM_PALM_c: CDP-diacylglycerol: myo-inositol 3-phosphatidyl transferase (16:0/16:0) | CDP-1,2-diacyl-sn-glycerol(16:0/16:0) + Myo-Inositol => CMP + H+ + Phosphatidylinositol(16:0/16:0) | cytosol | - | PHATRDRAFT_43010 | -
ETHAPT_PALM_PALM_c: CDP-ethanolamine: diacylglycerol ethanolamine phosphotransferase (16:0/16:0) | 1,2-Diacyl-sn-glycerol (dihexadecanoyl, n-C16:0) + CDPethanolamine => CMP + H+ + Phosphatidylethanolamine (dihexadecanoyl, n-C16:0) | cytosol | - | PHATRDRAFT_37086 or PHATRDRAFT_33864 | -
AGPATCOA_PALM_HDE_c: 1-Hexadecanoyl-sn-glycerol-3-phosphate O-acyltransferase (C16:1(9Z)) (CoA Substrate) | 1-hexadecanoyl-sn-glycerol 3-phosphate + Hexadecenoyl-CoA (n-C16:1CoA) => CoA + 1-hexadecanoyl-2-9-hexadecenoyl-sn-glycerol-3-phosphate | cytosol | - | PHATRDRAFT_42446 or PHATRDRAFT_54974 | -
PAPA_PALM_HDE_c: Phosphatidate phosphatase (16:0/16:1(9Z)) | H2O + 1-hexadecanoyl-2-9-hexadecenoyl-sn-glycerol-3-phosphate => 1,2-Diacyl-sn-glycerol(16:0/16:1(9Z)) + Phosphate | cytosol | - | PHATRDRAFT_43773 or PHATRDRAFT_39949 or PHATRDRAFT_40261 | -
CHOPT_PALM_HDE_c: CDP-choline: diacylglycerol choline phosphotransferase (16:0/16:1(9Z)) | 1,2-Diacyl-sn-glycerol(16:0/16:1(9Z)) + CDPcholine => CMP + H+ + Phosphatidylcholine(16:0/16:1(9Z)) | cytosol | - | PHATRDRAFT_37086 or PHATRDRAFT_33864 | -
DAGK_PALM_HDE_c: Diacylglycerol kinase(16:0/16:1(9Z)) | 1,2-Diacyl-sn-glycerol(16:0/16:1(9Z)) + ATP => ADP + H+ + 1-hexadecanoyl-2-9-hexadecenoyl-sn-glycerol-3-phosphate | cytosol | - | PHATRDRAFT_14202 | -
CDPDAGS_PALM_HDE_c: CDP-diacylglycerol synthase(16:0/16:1(9Z)) | CTP + H+ + 1-hexadecanoyl-2-9-hexadecenoyl-sn-glycerol-3-phosphate => CDP-1,2-diacyl-sn-glycerol(16:0/16:1(9Z)) + Diphosphate | cytosol | - | PHATRDRAFT_draft559 or PHATRDRAFT_47250 | -
CDIPT_PALM_HDE_c: CDP-diacylglycerol: myo-inositol 3-phosphatidyl transferase (16:0/16:1(9Z)) | CDP-1,2-diacyl-sn-glycerol(16:0/16:1(9Z)) + Myo-Inositol => CMP + H+ + Phosphatidylinositol(16:0/16:1(9Z)) | cytosol | - | PHATRDRAFT_43010 | -
ETHAPT_PALM_HDE_c: CDP-ethanolamine: diacylglycerol ethanolamine phosphotransferase (16:0/16:1(9Z)) | 1,2-Diacyl-sn-glycerol(16:0/16:1(9Z)) + CDPethanolamine => CMP + H+ + Phosphatidylethanolamine(16:0/16:1(9Z)) | cytosol | - | PHATRDRAFT_37086 or PHATRDRAFT_33864 | -
AGPATCOA_PALM_STC_c: 1-Hexadecanoyl-sn-glycerol-3-phosphate O-acyltransferase (C18:0) (CoA Substrate) | 1-hexadecanoyl-sn-glycerol 3-phosphate + Octadecanoyl-coa => CoA + 1-hexadecanoyl-2-octadecanoyl-sn-glycerol-3-phosphate | cytosol | - | PHATRDRAFT_42446 or PHATRDRAFT_54974 | -
PAPA_PALM_STC_c: Phosphatidate phosphatase (16:0/18:0) | H2O + 1-hexadecanoyl-2-octadecanoyl-sn-glycerol-3-phosphate => 1,2-Diacyl-sn-glycerol(16:0/18:0) + Phosphate | cytosol | - | PHATRDRAFT_43773 or PHATRDRAFT_39949 or PHATRDRAFT_40261 | -
CHOPT_PALM_STC_c: CDP-choline: diacylglycerol choline phosphotransferase (16:0/18:0) | 1,2-Diacyl-sn-glycerol(16:0/18:0) + CDPcholine => CMP + H+ + Phosphatidylcholine(16:0/18:0) | cytosol | - | PHATRDRAFT_37086 or PHATRDRAFT_33864 | -
DAGK_PALM_STC_c: Diacylglycerol kinase(16:0/18:0) | 1,2-Diacyl-sn-glycerol(16:0/18:0) + ATP => ADP + H+ + 1-hexadecanoyl-2-octadecanoyl-sn-glycerol-3-phosphate | cytosol | - | PHATRDRAFT_14202 | -
ETHAPT_PALM_STC_c: CDP-ethanolamine: diacylglycerol ethanolamine phosphotransferase (16:0/18:0) | 1,2-Diacyl-sn-glycerol(16:0/18:0) + CDPethanolamine => CMP + H+ + Phosphatidylethanolamine(16:0/18:0) | cytosol | - | PHATRDRAFT_37086 or PHATRDRAFT_33864 | -
AGPATCOA_PALM_OLE_c: 1-Hexadecanoyl-sn-glycerol-3-phosphate O-acyltransferase (C18:1(9Z)) (CoA Substrate) | 1-hexadecanoyl-sn-glycerol 3-phosphate + Octadecenoyl-CoA (n-C18:1CoA) => CoA + 1-hexadecanoyl,2-(9Z)-octadecenoyl-sn-glycerol 3-phosphate | cytosol | - | PHATRDRAFT_42446 or PHATRDRAFT_54974 | -
PAPA1601819Z: Phosphatidate phosphatase (16:0/18:1(9Z)) | H2O + 1-hexadecanoyl,2-(9Z)-octadecenoyl-sn-glycerol 3-phosphate => 1,2-Diacyl-sn-glycerol (1-hexadecanoyl,2-(9Z)-octadecenoyl, 16:0/18:1(9Z)) + Phosphate | cytosol | - | PHATRDRAFT_43773 or PHATRDRAFT_39949 or PHATRDRAFT_40261 | -
CHOPT_PALM_OLE_c: CDP-choline: diacylglycerol choline phosphotransferase (16:0/18:1(9Z)) | 1,2-Diacyl-sn-glycerol (1-hexadecanoyl,2-(9Z)-octadecenoyl, 16:0/18:1(9Z)) + CDPcholine => CMP + H+ + Phosphatidylcholine(16:0/18:1(9Z)) | cytosol | - | PHATRDRAFT_37086 or PHATRDRAFT_33864 | -
DAGK1601819Z: Diacylglycerol kinase (16:0/18:1(9Z)) | 1,2-Diacyl-sn-glycerol (1-hexadecanoyl,2-(9Z)-octadecenoyl, 16:0/18:1(9Z)) + ATP => ADP + H+ + 1-hexadecanoyl,2-(9Z)-octadecenoyl-sn-glycerol 3-phosphate | cytosol | - | PHATRDRAFT_14202 | -
ETHAPT_PALM_OLE_c: CDP-ethanolamine: diacylglycerol ethanolamine phosphotransferase (16:0/18:1(9Z)) | 1,2-Diacyl-sn-glycerol (1-hexadecanoyl,2-(9Z)-octadecenoyl, 16:0/18:1(9Z)) + CDPethanolamine => CMP + H+ + Phosphatidylethanolamine(16:0/18:1(9Z)) | cytosol | - | PHATRDRAFT_37086 or PHATRDRAFT_33864 | -
AGPATCOA_PALM_EPA_c: 1-Hexadecanoyl-sn-glycerol-3-phosphate O-acyltransferase (C20:5(5Z,8Z,11Z,14Z,17Z)) (CoA Substrate) | 1-hexadecanoyl-sn-glycerol 3-phosphate + Timnodonyl coenzyme A => CoA + 1-hexadecanoyl-2-5,8,11,14,17-eicosapentaenoyl-sn-glycerol-3-phosphate | cytosol | - | PHATRDRAFT_42446 or PHATRDRAFT_54974 | -
PAPA_PALM_EPA_c: Phosphatidate phosphatase (16:0/20:5(5Z,8Z,11Z,14Z,17Z)) | H2O + 1-hexadecanoyl-2-5,8,11,14,17-eicosapentaenoyl-sn-glycerol-3-phosphate => 1,2-Diacyl-sn-glycerol(16:0/20:5(5Z,8Z,11Z,14Z,17Z)) + Phosphate | cytosol | - | PHATRDRAFT_43773 or PHATRDRAFT_39949 or PHATRDRAFT_40261 | -
CHOPT_PALM_EPA_c: CDP-choline: diacylglycerol choline phosphotransferase (16:0/20:5(5Z,8Z,11Z,14Z,17Z)) | 1,2-Diacyl-sn-glycerol(16:0/20:5(5Z,8Z,11Z,14Z,17Z)) + CDPcholine => CMP + H+ + Phosphatidylcholine(16:0/20:5(5Z,8Z,11Z,14Z,17Z)) | cytosol | - | PHATRDRAFT_37086 or PHATRDRAFT_33864 | -
DAGK_PALM_EPA_c: Diacylglycerol kinase(16:0/20:5(5Z,8Z,11Z,14Z,17Z)) | 1,2-Diacyl-sn-glycerol(16:0/20:5(5Z,8Z,11Z,14Z,17Z)) + ATP => ADP + H+ + 1-hexadecanoyl-2-5,8,11,14,17-eicosapentaenoyl-sn-glycerol-3-phosphate | cytosol | - | PHATRDRAFT_14202 | -
CDPDAGS_PALM_EPA_c: CDP-diacylglycerol synthase(16:0/20:5(5Z,8Z,11Z,14Z,17Z)) | CTP + H+ + 1-hexadecanoyl-2-5,8,11,14,17-eicosapentaenoyl-sn-glycerol-3-phosphate => CDP-1,2-diacyl-sn-glycerol(16:0/20:5(5Z,8Z,11Z,14Z,17Z)) + Diphosphate | cytosol | - | PHATRDRAFT_draft559 or PHATRDRAFT_47250 | -
CDIPT_PALM_EPA_c: CDP-diacylglycerol: myo-inositol 3-phosphatidyl transferase (16:0/20:5(5Z,8Z,11Z,14Z,17Z)) | CDP-1,2-diacyl-sn-glycerol(16:0/20:5(5Z,8Z,11Z,14Z,17Z)) + Myo-Inositol => CMP + H+ + Phosphatidylinositol(16:0/20:5(5Z,8Z,11Z,14Z,17Z)) | cytosol | - | PHATRDRAFT_43010 | -
ETHAPT_PALM_EPA_c: CDP-ethanolamine: diacylglycerol ethanolamine phosphotransferase (16:0/20:5(5Z,8Z,11Z,14Z,17Z)) | 1,2-Diacyl-sn-glycerol(16:0/20:5(5Z,8Z,11Z,14Z,17Z)) + CDPethanolamine => CMP + H+ + Phosphatidylethanolamine(16:0/20:5(5Z,8Z,11Z,14Z,17Z)) | cytosol | - | PHATRDRAFT_37086 or PHATRDRAFT_33864 | -
AGPATCOA_PALM_DHA_c: 1-Hexadecanoyl-sn-glycerol-3-phosphate O-acyltransferase (C22:6(4Z,7Z,10Z,13Z,16Z,19Z)) (CoA Substrate) | 1-hexadecanoyl-sn-glycerol 3-phosphate + Cervonyl coenzyme A => CoA + 1-hexadecanoyl-2-4,7,10,13,16,19-docosahexaenoyl-sn-glycerol-3-phosphate | cytosol | - | PHATRDRAFT_42446 or PHATRDRAFT_54974 | -
PAPA_PALM_DHA_c: Phosphatidate phosphatase (16:0/22:6(4Z,7Z,10Z,13Z,16Z,19Z)) | H2O + 1-hexadecanoyl-2-4,7,10,13,16,19-docosahexaenoyl-sn-glycerol-3-phosphate => 1,2-Diacyl-sn-glycerol(16:0/22:6(4Z,7Z,10Z,13Z,16Z,19Z)) + Phosphate | cytosol | - | PHATRDRAFT_43773 or PHATRDRAFT_39949 or PHATRDRAFT_40261 | -
CHOPT_PALM_DHA_c: CDP-choline: diacylglycerol choline phosphotransferase (16:0/22:6(4Z,7Z,10Z,13Z,16Z,19Z)) | 1,2-Diacyl-sn-glycerol(16:0/22:6(4Z,7Z,10Z,13Z,16Z,19Z)) + CDPcholine => CMP + H+ + Phosphatidylcholine(16:0/22:6(4Z,7Z,10Z,13Z,16Z,19Z)) | cytosol | - | PHATRDRAFT_37086 or PHATRDRAFT_33864 | -
DAGK_PALM_DHA_c: Diacylglycerol kinase(16:0/22:6(4Z,7Z,10Z,13Z,16Z,19Z)) | 1,2-Diacyl-sn-glycerol(16:0/22:6(4Z,7Z,10Z,13Z,16Z,19Z)) + ATP => ADP + H+ + 1-hexadecanoyl-2-4,7,10,13,16,19-docosahexaenoyl-sn-glycerol-3-phosphate | cytosol | - | PHATRDRAFT_14202 | -
ETHAPT_PALM_DHA_c: CDP-ethanolamine: diacylglycerol ethanolamine phosphotransferase (16:0/22:6(4Z,7Z,10Z,13Z,16Z,19Z)) | 1,2-Diacyl-sn-glycerol(16:0/22:6(4Z,7Z,10Z,13Z,16Z,19Z)) + CDPethanolamine => CMP + H+ + Phosphatidylethanolamine(16:0/22:6(4Z,7Z,10Z,13Z,16Z,19Z)) | cytosol | - | PHATRDRAFT_37086 or PHATRDRAFT_33864 | -
G3PAT1619Z_c: Glycerol-3-phosphate: acyl-coa acyltransferase C16:1(9Z) | Glycerol 3-phosphate + Hexadecenoyl-CoA (n-C16:1CoA) => 1-hexadec-9-enoyl-sn-glycerol 3-phosphate + CoA | cytosol | - | GPT1 | -
AGPATCOA_HDE_MYRS_c: 1-9-Hexadecenoyl-sn-glycerol-3-phosphate O-acyltransferase (C14:0) (CoA Substrate) | 1-hexadec-9-enoyl-sn-glycerol 3-phosphate + Tetradecanoyl-CoA (n-C14:0CoA) => CoA + 1-9-hexadecenoyl-2-tetradecanoyl-sn-glycerol-3-phosphate | cytosol | - | PHATRDRAFT_42446 or PHATRDRAFT_54974 | -
PAPA_HDE_MYRS_c: Phosphatidate phosphatase (16:1(9Z)/14:0) | H2O + 1-9-hexadecenoyl-2-tetradecanoyl-sn-glycerol-3-phosphate => 1,2-Diacyl-sn-glycerol(16:1(9Z)/14:0) + Phosphate | cytosol | - | PHATRDRAFT_43773 or PHATRDRAFT_39949 or PHATRDRAFT_40261 | -
CHOPT_HDE_MYRS_c: CDP-choline: diacylglycerol choline phosphotransferase (16:1(9Z)/14:0) | 1,2-Diacyl-sn-glycerol(16:1(9Z)/14:0) + CDPcholine => CMP + H+ + Phosphatidylcholine(16:1(9Z)/14:0) | cytosol | - | PHATRDRAFT_37086 or PHATRDRAFT_33864 | -
DAGK_HDE_MYRS_c: Diacylglycerol kinase(16:1(9Z)/14:0) | 1,2-Diacyl-sn-glycerol(16:1(9Z)/14:0) + ATP => ADP + H+ + 1-9-hexadecenoyl-2-tetradecanoyl-sn-glycerol-3-phosphate | cytosol | - | PHATRDRAFT_14202 | -
ETHAPT_HDE_MYRS_c: CDP-ethanolamine: diacylglycerol ethanolamine phosphotransferase (16:1(9Z)/14:0) | 1,2-Diacyl-sn-glycerol(16:1(9Z)/14:0) + CDPethanolamine => CMP + H+ + Phosphatidylethanolamine(16:1(9Z)/14:0) | cytosol | - | PHATRDRAFT_37086 or PHATRDRAFT_33864 | -
AGPATCOA_HDE_PALM_c: 1-9-Hexadecenoyl-sn-glycerol-3-phosphate O-acyltransferase (C16:0) (CoA Substrate) | 1-hexadec-9-enoyl-sn-glycerol 3-phosphate + Palmitoyl-CoA (n-C16:0CoA) => CoA + 1-9-Hexadecenoyl-2-Hexadecanoyl-sn-glycerol-3-phosphate | cytosol | - | PHATRDRAFT_42446 or PHATRDRAFT_54974 | -
PAPA_HDE_PALM: Phosphatidate phosphatase(16:1(9Z)/16:0) | H2O + 1-9-Hexadecenoyl-2-Hexadecanoyl-sn-glycerol-3-phosphate => 1,2-Diacyl-sn-glycerol(16:1(9Z)/16:0) + Phosphate | cytosol | - | PHATRDRAFT_43773 or PHATRDRAFT_39949 or PHATRDRAFT_40261 | -
CHOPT_HDE_PALM_c: CDP-choline: diacylglycerol choline phosphotransferase (16:1(9Z)/16:0) | 1,2-Diacyl-sn-glycerol(16:1(9Z)/16:0) + CDPcholine => CMP + H+ + Phosphatidylcholine(16:1(9Z)/16:0) | cytosol | - | PHATRDRAFT_37086 or PHATRDRAFT_33864 | -
DAGK_HDE_PALM: Diacylglycerol kinase(16:1(9Z)/16:0) | 1,2-Diacyl-sn-glycerol(16:1(9Z)/16:0) + ATP => ADP + H+ + 1-9-Hexadecenoyl-2-Hexadecanoyl-sn-glycerol-3-phosphate | cytosol | - | PHATRDRAFT_14202 | -
CDPDAGS_HDE_PALM_c: CDP-diacylglycerol synthase(16:1(9Z)/16:0) | CTP + H+ + 1-9-Hexadecenoyl-2-Hexadecanoyl-sn-glycerol-3-phosphate => CDP-1,2-diacyl-sn-glycerol(16:1(9Z)/16:0) + Diphosphate | cytosol | - | PHATRDRAFT_draft559 or PHATRDRAFT_47250 | -
CDIPT_HDE_PALM_c: CDP-diacylglycerol: myo-inositol 3-phosphatidyl transferase (16:1(9Z)/16:0) | CDP-1,2-diacyl-sn-glycerol(16:1(9Z)/16:0) + Myo-Inositol => CMP + H+ + Phosphatidylinositol(16:1(9Z)/16:0) | cytosol | - | PHATRDRAFT_43010 | -
ETHAPT_HDE_PALM_c: CDP-ethanolamine: diacylglycerol ethanolamine phosphotransferase (16:1(9Z)/16:0) | 1,2-Diacyl-sn-glycerol(16:1(9Z)/16:0) + CDPethanolamine => CMP + H+ + Phosphatidylethanolamine(16:1(9Z)/16:0) | cytosol | - | PHATRDRAFT_37086 or PHATRDRAFT_33864 | -
AGPATCOA_HDE_HDE_c: 1-9-Hexadecenoyl-sn-glycerol-3-phosphate O-acyltransferase (C16:1(9Z)) (CoA Substrate) | 1-hexadec-9-enoyl-sn-glycerol 3-phosphate + Hexadecenoyl-CoA (n-C16:1CoA) => CoA + 1,2-dihexadec-9-enoyl-sn-glycerol 3-phosphate | cytosol | - | PHATRDRAFT_42446 or PHATRDRAFT_54974 | -
PAPA161: Phosphatidate phosphatase (n-C16:1) | H2O + 1,2-dihexadec-9-enoyl-sn-glycerol 3-phosphate => 1,2-Diacyl-sn-glycerol (dihexadec-9-enoyl, n-C16:1) + Phosphate | cytosol | - | PHATRDRAFT_43773 or PHATRDRAFT_39949 or PHATRDRAFT_40261 | -
CHOPT_HDE_HDE_c: CDP-choline: diacylglycerol choline phosphotransferase (16:1(9Z)/16:1(9Z)) | 1,2-Diacyl-sn-glycerol (dihexadec-9-enoyl, n-C16:1) + CDPcholine => CMP + H+ + Phosphatidylcholine(16:1(9Z)/16:1(9Z)) | cytosol | - | PHATRDRAFT_37086 or PHATRDRAFT_33864 | -
DAGK161: Diacylglycerol kinase (n-C16:1) | 1,2-Diacyl-sn-glycerol (dihexadec-9-enoyl, n-C16:1) + ATP => ADP + H+ + 1,2-dihexadec-9-enoyl-sn-glycerol 3-phosphate | cytosol | - | PHATRDRAFT_14202 | -
CDPDAGS_HDE_HDE_c: CDP-diacylglycerol synthase(16:1(9Z)/16:1(9Z)) | CTP + H+ + 1,2-dihexadec-9-enoyl-sn-glycerol 3-phosphate => CDP-1,2-diacyl-sn-glycerol(16:1(9Z)/16:1(9Z)) + Diphosphate | cytosol | - | PHATRDRAFT_draft559 or PHATRDRAFT_47250 | -
CDIPT_HDE_HDE_c: CDP-diacylglycerol: myo-inositol 3-phosphatidyl transferase (16:1(9Z)/16:1(9Z)) | CDP-1,2-diacyl-sn-glycerol(16:1(9Z)/16:1(9Z)) + Myo-Inositol => CMP + H+ + Phosphatidylinositol(16:1(9Z)/16:1(9Z)) | cytosol | - | PHATRDRAFT_43010 | -
ETHAPT_HDE_HDE_c: CDP-ethanolamine: diacylglycerol ethanolamine phosphotransferase (16:1(9Z)/16:1(9Z)) | 1,2-Diacyl-sn-glycerol (dihexadec-9-enoyl, n-C16:1) + CDPethanolamine => CMP + H+ + Phosphatidylethanolamine (dihexadec-9enoyl, n-C16:1) | cytosol | - | PHATRDRAFT_37086 or PHATRDRAFT_33864 | -
AGPATCOA_HDE_STC_c: 1-9-Hexadecenoyl-sn-glycerol-3-phosphate O-acyltransferase (C18:0) (CoA Substrate) | 1-hexadec-9-enoyl-sn-glycerol 3-phosphate + Octadecanoyl-coa => CoA + 1-9-hexadecenoyl-2-octadecanoyl-sn-glycerol-3-phosphate | cytosol | - | PHATRDRAFT_42446 or PHATRDRAFT_54974 | -
PAPA_HDE_STC_c: Phosphatidate phosphatase (16:1(9Z)/18:0) | H2O + 1-9-hexadecenoyl-2-octadecanoyl-sn-glycerol-3-phosphate => 1,2-Diacyl-sn-glycerol(16:1(9Z)/18:0) + Phosphate | cytosol | - | PHATRDRAFT_43773 or PHATRDRAFT_39949 or PHATRDRAFT_40261 | -
CHOPT_HDE_STC_c: CDP-choline: diacylglycerol choline phosphotransferase (16:1(9Z)/18:0) | 1,2-Diacyl-sn-glycerol(16:1(9Z)/18:0) + CDPcholine => CMP + H+ + Phosphatidylcholine(16:1(9Z)/18:0) | cytosol | - | PHATRDRAFT_37086 or PHATRDRAFT_33864 | -
DAGK_HDE_STC_c: Diacylglycerol kinase(16:1(9Z)/18:0) | 1,2-Diacyl-sn-glycerol(16:1(9Z)/18:0) + ATP => ADP + H+ + 1-9-hexadecenoyl-2-octadecanoyl-sn-glycerol-3-phosphate | cytosol | - | PHATRDRAFT_14202 | -
ETHAPT_HDE_STC_c: CDP-ethanolamine: diacylglycerol ethanolamine phosphotransferase (16:1(9Z)/18:0) | 1,2-Diacyl-sn-glycerol(16:1(9Z)/18:0) + CDPethanolamine => CMP + H+ + Phosphatidylethanolamine(16:1(9Z)/18:0) | cytosol | - | PHATRDRAFT_37086 or PHATRDRAFT_33864 | -
AGPATCOA_HDE_OLE_c: 1-9-Hexadecenoyl-sn-glycerol-3-phosphate O-acyltransferase (C18:1(9Z)) (CoA Substrate) | 1-hexadec-9-enoyl-sn-glycerol 3-phosphate + Octadecenoyl-CoA (n-C18:1CoA) => CoA + 1-9-hexadecenoyl-2-9-octadecenoyl-sn-glycerol-3-phosphate | cytosol | - | PHATRDRAFT_42446 or PHATRDRAFT_54974 | -
PAPA_HDE_OLE_c: Phosphatidate phosphatase (16:1(9Z)/18:1(9Z)) | H2O + 1-9-hexadecenoyl-2-9-octadecenoyl-sn-glycerol-3-phosphate => 1,2-Diacyl-sn-glycerol(16:1(9Z)/18:1(9Z)) + Phosphate | cytosol | - | PHATRDRAFT_43773 or PHATRDRAFT_39949 or PHATRDRAFT_40261 | -
CHOPT_HDE_OLE_c: CDP-choline: diacylglycerol choline phosphotransferase (16:1(9Z)/18:1(9Z)) | 1,2-Diacyl-sn-glycerol(16:1(9Z)/18:1(9Z)) + CDPcholine => CMP + H+ + Phosphatidylcholine(16:1(9Z)/18:1(9Z)) | cytosol | - | PHATRDRAFT_37086 or PHATRDRAFT_33864 | -
DAGK_HDE_OLE_c: Diacylglycerol kinase(16:1(9Z)/18:1(9Z)) | 1,2-Diacyl-sn-glycerol(16:1(9Z)/18:1(9Z)) + ATP => ADP + H+ + 1-9-hexadecenoyl-2-9-octadecenoyl-sn-glycerol-3-phosphate | cytosol | - | PHATRDRAFT_14202 | -
ETHAPT_HDE_OLE_c: CDP-ethanolamine: diacylglycerol ethanolamine phosphotransferase (16:1(9Z)/18:1(9Z)) | 1,2-Diacyl-sn-glycerol(16:1(9Z)/18:1(9Z)) + CDPethanolamine => CMP + H+ + Phosphatidylethanolamine(16:1(9Z)/18:1(9Z)) | cytosol | - | PHATRDRAFT_37086 or PHATRDRAFT_33864 | -
AGPATCOA_HDE_EPA_c: 1-9-Hexadecenoyl-sn-glycerol-3-phosphate O-acyltransferase (C20:5(5Z,8Z,11Z,14Z,17Z)) (CoA Substrate) | 1-hexadec-9-enoyl-sn-glycerol 3-phosphate + Timnodonyl coenzyme A => CoA + 1-9-hexadecenoyl-2-5,8,11,14,17-eicosapentaenoyl-sn-glycerol-3-phosphate | cytosol | - | PHATRDRAFT_42446 or PHATRDRAFT_54974 | -
PAPA_HDE_EPA_c: Phosphatidate phosphatase (16:1(9Z)/20:5(5Z,8Z,11Z,14Z,17Z)) | H2O + 1-9-hexadecenoyl-2-5,8,11,14,17-eicosapentaenoyl-sn-glycerol-3-phosphate => 1,2-Diacyl-sn-glycerol(16:1(9Z)/20:5(5Z,8Z,11Z,14Z,17Z)) + Phosphate | cytosol | - | PHATRDRAFT_43773 or PHATRDRAFT_39949 or PHATRDRAFT_40261 | -
CHOPT_HDE_EPA_c: CDP-choline: diacylglycerol choline phosphotransferase (16:1(9Z)/20:5(5Z,8Z,11Z,14Z,17Z)) | 1,2-Diacyl-sn-glycerol(16:1(9Z)/20:5(5Z,8Z,11Z,14Z,17Z)) + CDPcholine => CMP + H+ + Phosphatidylcholine(16:1(9Z)/20:5(5Z,8Z,11Z,14Z,17Z)) | cytosol | - | PHATRDRAFT_37086 or PHATRDRAFT_33864 | -
DAGK_HDE_EPA_c: Diacylglycerol kinase(16:1(9Z)/20:5(5Z,8Z,11Z,14Z,17Z)) | 1,2-Diacyl-sn-glycerol(16:1(9Z)/20:5(5Z,8Z,11Z,14Z,17Z)) + ATP => ADP + H+ + 1-9-hexadecenoyl-2-5,8,11,14,17-eicosapentaenoyl-sn-glycerol-3-phosphate | cytosol | - | PHATRDRAFT_14202 | -
CDPDAGS_HDE_EPA_c: CDP-diacylglycerol synthase(16:1(9Z)/20:5(5Z,8Z,11Z,14Z,17Z)) | CTP + H+ + 1-9-hexadecenoyl-2-5,8,11,14,17-eicosapentaenoyl-sn-glycerol-3-phosphate => CDP-1,2-diacyl-sn-glycerol(16:1(9Z)/20:5(5Z,8Z,11Z,14Z,17Z)) + Diphosphate | cytosol | - | PHATRDRAFT_draft559 or PHATRDRAFT_47250 | -
CDIPT_HDE_EPA_c: CDP-diacylglycerol: myo-inositol 3-phosphatidyl transferase (16:1(9Z)/20:5(5Z,8Z,11Z,14Z,17Z)) | CDP-1,2-diacyl-sn-glycerol(16:1(9Z)/20:5(5Z,8Z,11Z,14Z,17Z)) + Myo-Inositol => CMP + H+ + Phosphatidylinositol(16:1(9Z)/20:5(5Z,8Z,11Z,14Z,17Z)) | cytosol | - | PHATRDRAFT_43010 | -
ETHAPT_HDE_EPA_c: CDP-ethanolamine: diacylglycerol ethanolamine phosphotransferase (16:1(9Z)/20:5(5Z,8Z,11Z,14Z,17Z)) | 1,2-Diacyl-sn-glycerol(16:1(9Z)/20:5(5Z,8Z,11Z,14Z,17Z)) + CDPethanolamine => CMP + H+ + Phosphatidylethanolamine(16:1(9Z)/20:5(5Z,8Z,11Z,14Z,17Z)) | cytosol | - | PHATRDRAFT_37086 or PHATRDRAFT_33864 | -
AGPATCOA_HDE_DHA_c: 1-9-Hexadecenoyl-sn-glycerol-3-phosphate O-acyltransferase (C22:6(4Z,7Z,10Z,13Z,16Z,19Z)) (CoA Substrate) | 1-hexadec-9-enoyl-sn-glycerol 3-phosphate + Cervonyl coenzyme A => CoA + 1-9-hexadecenoyl-2-4,7,10,13,16,19-docosahexaenoyl-sn-glycerol-3-phosphate | cytosol | - | PHATRDRAFT_42446 or PHATRDRAFT_54974 | -
PAPA_HDE_DHA_c: Phosphatidate phosphatase (16:1(9Z)/22:6(4Z,7Z,10Z,13Z,16Z,19Z)) | H2O + 1-9-hexadecenoyl-2-4,7,10,13,16,19-docosahexaenoyl-sn-glycerol-3-phosphate => 1,2-Diacyl-sn-glycerol(16:1(9Z)/22:6(4Z,7Z,10Z,13Z,16Z,19Z)) + Phosphate | cytosol | - | PHATRDRAFT_43773 or PHATRDRAFT_39949 or PHATRDRAFT_40261 | -
CHOPT_HDE_DHA_c: CDP-choline: diacylglycerol choline phosphotransferase (16:1(9Z)/22:6(4Z,7Z,10Z,13Z,16Z,19Z)) | 1,2-Diacyl-sn-glycerol(16:1(9Z)/22:6(4Z,7Z,10Z,13Z,16Z,19Z)) + CDPcholine => CMP + H+ + Phosphatidylcholine(16:1(9Z)/22:6(4Z,7Z,10Z,13Z,16Z,19Z)) | cytosol | - | PHATRDRAFT_37086 or PHATRDRAFT_33864 | -
DAGK_HDE_DHA_c: Diacylglycerol kinase(16:1(9Z)/22:6(4Z,7Z,10Z,13Z,16Z,19Z)) | 1,2-Diacyl-sn-glycerol(16:1(9Z)/22:6(4Z,7Z,10Z,13Z,16Z,19Z)) + ATP => ADP + H+ + 1-9-hexadecenoyl-2-4,7,10,13,16,19-docosahexaenoyl-sn-glycerol-3-phosphate | cytosol | - | PHATRDRAFT_14202 | -
ETHAPT_HDE_DHA_c: CDP-ethanolamine: diacylglycerol ethanolamine phosphotransferase (16:1(9Z)/22:6(4Z,7Z,10Z,13Z,16Z,19Z)) | 1,2-Diacyl-sn-glycerol(16:1(9Z)/22:6(4Z,7Z,10Z,13Z,16Z,19Z)) + CDPethanolamine => CMP + H+ + Phosphatidylethanolamine(16:1(9Z)/22:6(4Z,7Z,10Z,13Z,16Z,19Z)) | cytosol | - | PHATRDRAFT_37086 or PHATRDRAFT_33864 | -
AGPATCOA_HDE_TTC_c: 1-9-hexadecenoyl-sn-glycerol-3-phosphate O-acyltransferase (24:0) (CoA Substrate) | 1-hexadec-9-enoyl-sn-glycerol 3-phosphate + Lignocericyl coenzyme A => CoA + 1-9-hexadecenoyl-2-tetracosanoyl-sn-glycerol-3-phosphate | cytosol | - | PHATRDRAFT_42446 or PHATRDRAFT_54974 | -
PAPA_HDE_TTC_c: Phosphatidate phosphatase (16:1(9Z)/24:0) | H2O + 1-9-hexadecenoyl-2-tetracosanoyl-sn-glycerol-3-phosphate => 1,2-Diacyl-sn-glycerol (16:1(9Z)/24:0) + Phosphate | cytosol | - | PHATRDRAFT_43773 or PHATRDRAFT_39949 or PHATRDRAFT_40261 | -
G3PAT180_1: Glycerol-3-phosphate: acyl-coa acyltransferase (18:0) | Glycerol 3-phosphate + Octadecanoyl-coa => 1-octadecanoyl-sn-glycerol 3-phosphate + CoA | cytosol | - | GPT1 | -
AGPATCOA_STC_MYRS_c: 1-Octadecanoyl-sn-glycerol-3-phosphate O-acyltransferase (C14:0) (CoA Substrate) | 1-octadecanoyl-sn-glycerol 3-phosphate + Tetradecanoyl-CoA (n-C14:0CoA) => CoA + 1-octadecanoyl-2-tetradecanoyl-sn-glycerol-3-phosphate | cytosol | - | PHATRDRAFT_42446 or PHATRDRAFT_54974 | -
PAPA_STC_MYRS_c: Phosphatidate phosphatase (18:0/14:0) | H2O + 1-octadecanoyl-2-tetradecanoyl-sn-glycerol-3-phosphate => 1,2-Diacyl-sn-glycerol(18:0/14:0) + Phosphate | cytosol | - | PHATRDRAFT_43773 or PHATRDRAFT_39949 or PHATRDRAFT_40261 | -
CHOPT_STC_MYRS_c: CDP-choline: diacylglycerol choline phosphotransferase (18:0/14:0) | 1,2-Diacyl-sn-glycerol(18:0/14:0) + CDPcholine => CMP + H+ + Phosphatidylcholine(18:0/14:0) | cytosol | - | PHATRDRAFT_37086 or PHATRDRAFT_33864 | -
DAGK_STC_MYRS_c: Diacylglycerol kinase(18:0/14:0) | 1,2-Diacyl-sn-glycerol(18:0/14:0) + ATP => ADP + H+ + 1-octadecanoyl-2-tetradecanoyl-sn-glycerol-3-phosphate | cytosol | - | PHATRDRAFT_14202 | -
ETHAPT_STC_MYRS_c: CDP-ethanolamine: diacylglycerol ethanolamine phosphotransferase (18:0/14:0) | 1,2-Diacyl-sn-glycerol(18:0/14:0) + CDPethanolamine => CMP + H+ + Phosphatidylethanolamine(18:0/14:0) | cytosol | - | PHATRDRAFT_37086 or PHATRDRAFT_33864 | -
AGPATCOA_STC_PALM_c: 1-Octadecanoyl-sn-glycerol-3-phosphate O-acyltransferase (C16:0) (CoA Substrate) | 1-octadecanoyl-sn-glycerol 3-phosphate + Palmitoyl-CoA (n-C16:0CoA) => CoA + 1-octadecanoyl-2-hexadecanoyl-sn-glycerol-3-phosphate | cytosol | - | PHATRDRAFT_42446 or PHATRDRAFT_54974 | -